L-valine biosynthesis in Aspergillus fumigatus (strain ATCC MYA-4609 / CBS 101355 / FGSC A1100 / Af293) (Neosartorya fumigata)

Class: Amino-acid biosynthesis

Sub-pathway: L-valine from pyruvate
Step 3 of 4: Dihydroxy-acid dehydratase ilvC, mitochondrial, gene ilvC, UniProt Q4X099, EC 4.2.1.9
  (2R)-2,3-dihydroxy-3-methylbutanoate => 3-methyl-2-oxobutanoate + H2O [RHEA:24809]
  (2R,3R)-2,3-dihydroxy-3-methylpentanoate => (S)-3-methyl-2-oxopentanoate + H2O [RHEA:27694]
  Cofactors: [2Fe-2S] cluster, Mg(2+)
  Regulation: DHAD activity is inhibited in dose-dependent manner by 2-hydroxy-3-methylbutyric acid with an IC(50) of about 8 mM.
  Location: Mitochondrion
  Evidence for the pathway: experimental (PMID:23028460)
